Organism: Escherichia coli K-12 MG1655
Source: RegulonDB 14.5
Regulator type: small RNA
Targets: 12 genes (7 activated, 5 repressed, 0 both)
Sequences: binding site in capitals, flanks in lower case

Regulated transcription units and genes:
- csgDEFG: csgD, DNA-binding transcriptional dual regulator CsgD; csgE, curli assembly component CsgE; csgF, curli assembly component CsgF; csgG, curli secretion channel
    repressor, site cgatcaataaAAAAAGCGGGGTTTCATCATGtttaatgaag at -8.0 from the first gene; weak evidence (inferred from expression pattern; inferred from mutant phenotype). PMID 24489123
- cfa: cfa, cyclopropane fatty acyl phospholipid synthase
    activator, site ttccctctgtTCTACGTCGGattatagact at -104.5 from the first gene; strong evidence (inferred by computational analysis; inferred from expression pattern; site mutation; inferred from physical interaction). PMID 30700509, 31308070
    activator, site ttccctctgtTCTACGTCGGattatagact at -104.5 from the first gene; strong evidence (inferred by computational analysis; inferred from expression pattern; site mutation; inferred from physical interaction). PMID 30700509, 31308070, 38980083
- pheA: pheA, fused chorismate mutase/prephenate dehydratase
    repressor, site caacactatgACATCGGaaaacccgtt at 6.0 from the first gene; strong evidence (inferred by computational analysis; inferred from expression pattern; site mutation). PMID 30700509
- trpLEDCBA: trpL, trp operon leader peptide; trpE, anthranilate synthase subunit TrpE; trpD, anthranilate synthase subunit TrpD; trpC, fused indole-3-glycerol phosphate synthase/phosphoribosylanthranilate isomerase; trpB, tryptophan synthase subunit β; trpA, tryptophan synthase subunit α
    activator, site gcaaacacaaAAACCGACTCtcgaactgct at 152.5 from the first gene; strong evidence (inferred by computational analysis; inferred from expression pattern; site mutation). PMID 30700509

Regulon: RydC regulon
Encoded by: rydC
Also called: RydC
